A lipid-related gene of Rattus norvegicus (LIPID MAPS Proteome Database).

EC Number: 1.11.1.20;
Catalytic Activity: Thioredoxin + prostaglandin H(2) = thioredoxin disulfide + prostaglandin F(2-alpha).
Function: Catalyzes the reduction of prostaglandin-ethanolamide H(2) (prostamide H(2)) to prostamide F(2alpha) with NADPH as proton donor. Also able to reduce prostaglandin H(2) to prostaglandin F(2alpha) (By similarity)
Similarity: Belongs to the peroxiredoxin-like FAM213 family. Prostamide/prostaglandin F synthase subfamily
Subcellular Location: Cytoplasm, cytosol .
KEGG pathways: Arachidonic acid metabolism; Metabolic pathways
Reactome pathways: Arachidonic acid metabolism; Metabolism; Metabolism of lipids and lipoproteins; Synthesis of Prostaglandins (PG) and Thromboxanes (TX)
GO function: oxidoreductase activity, acting on the CH-OH group of donors, NAD or NADP as acceptor (ISS); prostaglandin-F synthase activity (ISS)
GO process: prostaglandin biosynthetic process (ISS)
GO component: cytoplasm (ISS); cytosol (IEA); endoplasmic reticulum (ISS); extracellular vesicular exosome (IEA); myelin sheath (IDA)
Domains: Thioredoxin-like fold

This is Fam213b, family with sequence similarity 213, member B (Rattus norvegicus).